Reaction: m-xylene (MNXM3300) [side 1] = m-xylene (MNXM3300) [side 2]
Mass and charge balanced. Transport between compartments.
Compounds:
- m-xylene (MNXM3300; chebi:28488), C8H10, charge 0, SMILES CC1=CC=CC(C)=C1

The same reaction in each source database:
- BiGG: M-Xylene [model boundary] = M-Xylene [extracellular]
- BiGG: M-Xylene [cytosol] = M-Xylene [periplasm]
- BiGG: M-Xylene [periplasm] = M-Xylene [extracellular]
- ModelSEED: m-Xylene [outside] = m-Xylene [inside]
- ModelSEED: m-Xylene [inside] = m-Xylene [outside]

Names: EX m xyl LPAREN e RPAREN; Passive diffusion; M xylene outer membrane porin transport; passive diffusion; M-XYLtpp; m-xylene porin transport; m-xylene  outer membrane porin transport; M-Xylt1

Source identifiers: BiGG EX_m_xyl_e, BiGG M_XYLtpp, BiGG M_Xylt1, ModelSEED rxn12804, ModelSEED rxn12805
MetaNetX MNXR101794
